Fibroblasts
Organism: Homo sapiens
Source: Exocarta, tissue

Members (9):
1. ANXA6, CD63, CD81, CD9, FLOT1, IL6, PDCD6IP, TSG101, WNT3A